MNXR144469: (S)-2-hydroxy-acid oxidase

Reaction: 2-hydroxybutanoate + O2 = 2-oxobutanoate + H2O2
Mass and charge balanced.
Compounds:
- 2-hydroxybutanoate (MNXM1363880; chebi:64552), C4H7O3, charge -1, SMILES CCC(O)C(=O)[O-]
- O2 (MNXM735438; chebi:15379), O2, charge 0, SMILES O=O
- 2-oxobutanoate (MNXM159; chebi:16763), C4H5O3, charge -1, SMILES CCC(=O)C(=O)[O-]
- H2O2 (MNXM732620; chebi:16240), H2O2, charge 0, SMILES [H]OO[H]
EC numbers: 1.1.3.15 ((S)-2-hydroxy-acid oxidase)

The same reaction in each source database:
- SABIO-RK 8040: O2 + 2-Hydroxybutyrate = H2O2 + 2-Oxobutyrate
